MNXR201627: reaction in the MetaNetX namespace

Reaction: PMF [side 1] + L-methionyl-L-phenylalanyl-L-methionine [side 1] = PMF [side 2] + L-methionyl-L-phenylalanyl-L-methionine [side 2]
Mass and charge balanced. Transport between compartments.
Compounds:
- PMF (MNXM01; mnx:PMF), H, charge 1, SMILES [H+]
- L-methionyl-L-phenylalanyl-L-methionine (MNXM1123589; chebi:191211), C19H29N3O4S2, charge 0, SMILES CSCC[C@H](NC(=O)[C@H](CC1=CC=CC=C1)NC(=O)[C@@H]([NH3+])CCSC)C(=O)[O-]

The same reaction in each source database:
- Rhea 71719: L-methionyl-L-phenylalanyl-L-methionine(out) + H(+)(out) = L-methionyl-L-phenylalanyl-L-methionine(in) + H(+)(in)
